Pathway figure: KEGG pathway of the MAPK signaling pathway with target genes of our known miRNAs shown in red stars and targets of novel miRNA NC_060925
Paper: Identification and Potential Roles of Human MicroRNAs in Ebola Virus Infection and Disease Pathogenesis. Melvin Mensah-Bonsu, et al. Genes (Basel). 2024 Apr;15(4). PMC11049046, F5
Automatic matches of the figure's words to Homo sapiens gene names (unchecked): MPI, BTK, SRF, MAX, FLNA, FAT4, TNF, TRADD, TRAF2, ASL, FAS, DAXX, MEF2C, CD14, TAB2, ECSIT, DAO, NLK, EGF

Caption: KEGG pathway of the MAPK signaling pathway with target genes of our known miRNAs shown in red stars and targets of novel miRNA NC_060925.1:203674252.203674274 shown in blue stars
